# beta-lactamase class C CMY-2
KEGG ortholog K19096
Symbol: blaCMY-2
EC: 3.5.2.6

[Pathways]
- beta-Lactam resistance (map01501)

[Functional classification]
- KEGG Orthology (KO) > Brite Hierarchies > Protein families: signaling and cellular processes > Antimicrobial resistance genes
- Enzymes > 3. Hydrolases > 3.5  Acting on carbon-nitrogen bonds, other than peptide bonds > 3.5.2  In cyclic amides > 3.5.2.6  beta-lactamase
- Antimicrobial resistance genes > Gene variants > beta-Lactamase genes > Class C [MT]
- Antimicrobial resistance: KEGG signatures [br01600.html] > Signature KOs for antimicrobial resistance

[Cross-references]
- COG: COG1680
- GO: 0008800

[References]
- Bauernfeind A et al. Characterization of the plasmidic beta-lactamase CMY-2, which is responsible for cephamycin resistance. Antimicrob Agents Chemother 40:221-4 (1996) PMID:8787910
